References for The Organo-Arsenical Exporter (ArsP) Family (TC 2.A.119)

Castillo, R. and M.H. Saier. (2010). Functional Promiscuity of Homologues of the Bacterial ArsA ATPases. Int J Microbiol 2010: 187373.
Deutschbauer, A., M.N. Price, K.M. Wetmore, W. Shao, J.K. Baumohl, Z. Xu, M. Nguyen, R. Tamse, R.W. Davis, and A.P. Arkin. (2011). Evidence-based annotation of gene function in Shewanella oneidensis MR-1 using genome-wide fitness profiling across 121 conditions. PLoS Genet 7: e1002385.
Shen Z., Luangtongkum T., Qiang Z., Jeon B., Wang L. and Zhang Q. (201). Identification of a novel membrane transporter mediating resistance to organic arsenic in Campylobacter jejuni. Antimicrob Agents Chemother. 58(4):2021-9.
Wang, L., B. Jeon, O. Sahin, and Q. Zhang. (2009). Identification of an arsenic resistance and arsenic-sensing system in Campylobacter jejuni. Appl. Environ. Microbiol. 75: 5064-5073.